# Beta-nerve growth factor (gene NGF, UniProt Q9N2F1, HMDBP13924); also called Beta-NGF

Organism: Pan troglodytes
Specific function: Nerve growth factor is important for the development and maintenance of the sympathetic and sensory nervous systems. Extracellular ligand for the NTRK1 and NGFR receptors, activates cellular signaling cascades to regulate neuronal proliferation, differentiation and survival (By similarity). The immature NGF precursor (proNGF) functions as ligand for the heterodimeric receptor formed by SORCS2 and NGFR, and activates cellular signaling cascades that lead to inactivation of RAC1 and/or RAC2, reorganization of the actin cytoskeleton and neuronal growth cone collapse. In contrast to mature NGF, the precursor form (proNGF) promotes neuronal apoptosis (in vitro) (By similarity). Inhibits metalloproteinase-dependent proteolysis of platelet glycoprotein VI (By similarity). Binds lysophosphatidylinositol and lysophosphatidylserine between the two chains of the homodimer. The lipid-bound form promotes histamine relase from mast cells, contrary to the lipid-free form (By similarity).
Domains: NGF (PF00243)

## Pathways
Apoptosis (map04210); Calcium signaling pathway (map04020); Cytokine-cytokine receptor interaction (map04060); Inflammatory mediator regulation of TRP channels (map04750); MAPK signaling pathway (map04010); Neurotrophin signaling pathway (map04722); PI3K-Akt signaling pathway (map04151); Rap1 signaling pathway (map04015); Ras signaling pathway (map04014)

## Associated metabolites
lysophosphatidylinositol

## Gene Ontology
Biological process: memory; neuron projection morphogenesis; transmembrane receptor protein tyrosine kinase signaling pathway; negative regulation of neuron apoptotic process; regulation of neuron differentiation; regulation of synaptic transmission; positive regulation of peptidyl-serine phosphorylation; positive regulation of collateral sprouting; nerve growth factor signaling pathway; nerve development; peripheral nervous system development
Cellular component: endosome lumen; synaptic vesicle; axon; extracellular space; dendrite
Molecular function: lipid binding; nerve growth factor receptor binding; metalloendopeptidase inhibitor activity; growth factor activity; enzyme inhibitor activity

## References
PMID 15014171, PMID 15620360